RRP8: innate immunity interactions
Curated in InnateDB. Organism: Homo sapiens.

- RNF2 (RING1B) physically associates with RRP8 (physical association). coimmunoprecipitation, epithelial cell, prostate gland, PMID 24457600